1-deoxy-D-xylulose 5-phosphate biosynthesis in Methylococcus capsulatus (strain ATCC 33009 / NCIMB 11132 / Bath)

Class: Metabolic intermediate biosynthesis

Sub-pathway: 1-deoxy-D-xylulose 5-phosphate from D-glyceraldehyde 3-phosphate and pyruvate
Step 1 of 1: 1-deoxy-D-xylulose-5-phosphate synthase, gene dxs (MCA0817), UniProt Q60AN1, EC 2.2.1.7
  D-glyceraldehyde 3-phosphate + pyruvate + H(+) = 1-deoxy-D-xylulose 5-phosphate + CO2 [RHEA:12605]
  Cofactors: Mg(2+), thiamine diphosphate
  Function: Catalyzes the acyloin condensation reaction between C atoms 2 and 3 of pyruvate and glyceraldehyde 3-phosphate to yield 1-deoxy-D-xylulose-5-phosphate (DXP).
  Evidence for the pathway: by sequence model
